MIE-B: Photoactivation / photoproduct formation leading to ROS generation leads to KE1: Altered steroidogenesis (gene/protein level)
Key event relationship 3695, AOP-Wiki
Upstream event: MIE-B: Photoactivation / photoproduct formation leading to ROS generation
Downstream event: KE1: Altered steroidogenesis (gene/protein level)

Part of:
- organic UV filter and its Photoproducts reproductive toxicity pathways (AOP 616)